triphenyltin chloride
Stenotomus chrysops, Comparative Toxicogenomics Database, MeSH C012594

Triphenyltin chloride results in decreased expression of protein:
- CYP1A1 (PMID 9972469)
